DNA damage response priming by CK2: a matter of life or cell death in root apical meristems
DNA damage response priming by CK2: a matter of life or cell death in root apical meristems. Valentin Hammoudi. Plant Cell. 2021 Apr;33(4):1099-1100. PMC8889991, F1

Proposed model for signaling in response to Al toxicity and Phosphate starvation. In Al toxicity or low Pi conditions, CK2 likely directly phosphorylates and primes SOG1 for the activation of the DDR, which results in root meristem exhaustion. show that C43, an inhibitor of CK2, prevents SOG1 from being primed, which leads to tolerance toward Al toxicity and P starvation. Circled Ps represent phosphorate groups; gray arrows represent a potential CK2- and/or SOG1-independent pathway contributing to root meristem exhaustion in response to Al toxicity and P starvation; dashed arrows represent signaling that was not studied by . (Figure credit V. Hammoudi).
